Possible Homo sapiens genes, matched automatically to the figure's text: FGFR3

Caption: Lotus leaf accumulates aporphine-type BIAs, while embryo accumulating bis-BIAs. The gray line indicates the common biosynthetic pathway of BIAs derived from the precursor (S)-reticuline. The black dash line indicates the potential biosynthetic pathway of BIAs in the leaf. Dotted lines represent multiple enzymatic steps
Paper: Investigation of benzylisoquinoline alkaloid biosynthetic pathway and its transcriptional regulation in lotus. Xianbao Deng, et al. Hortic Res. 2018;5:29. PMC5981371, F8
Pathway figure: Proposed biosynthetic pathway of BIAs derived from the precursor (S)-N-methylcoclaurine in lotus
